3-oxosphinganine + (9Z)-hexadecenoyl-CoA = N-(9Z-hexadecenoyl)-3-oxosphinganine + CoA + H(+)
Rhea reaction RHEA:70403

Left side:
- 3-oxosphinganine [3-dehydrosphinganinium(1+)]: CHEBI:58299; formula C18H38NO2, charge 1; SMILES CCCCCCCCCCCCCCCC(=O)[C@@H]([NH3+])CO
- (9Z)-hexadecenoyl-CoA [palmitoleoyl-CoA(4−)]: CHEBI:61540; formula C37H60N7O17P3S, charge -4; SMILES CCCCCC/C=C\CCCCCCCC(=O)SCCNC(=O)CCNC(=O)[C@H](O)C(C)(C)COP(=O)([O-])OP(=O)([O-])OC[C@H]1O[C@@H](n2cnc3c(N)ncnc32)[C@H](O)[C@@H]1OP(=O)([O-])[O-]
Right side:
- N-(9Z-hexadecenoyl)-3-oxosphinganine [N-palmitoleoyl-3-ketodihydrosphingosine]: CHEBI:189544; formula C34H65NO3, charge 0; SMILES CCCCCC/C=C\CCCCCCCC(=O)N[C@@H](CO)C(=O)CCCCCCCCCCCCCCC
- CoA [coenzyme A(4−)]: CHEBI:57287; formula C21H32N7O16P3S, charge -4; SMILES CC(C)(COP(=O)([O-])OP(=O)([O-])OC[C@H]1O[C@@H](n2cnc3c(N)ncnc32)[C@H](O)[C@@H]1OP(=O)([O-])[O-])[C@@H](O)C(=O)NCCC(=O)NCCS
- H(+) [hydron]: CHEBI:15378; formula H, charge 1; SMILES [H+]
Reaction SMILES (left to right): CCCCCCCCCCCCCCCC(=O)[C@@H]([NH3+])CO.CCCCCC/C=C\CCCCCCCC(=O)SCCNC(=O)CCNC(=O)[C@H](O)C(C)(C)COP(=O)([O-])OP(=O)([O-])OC[C@H]1O[C@@H](N2C=NC3=C2N=CN=C3N)[C@H](O)[C@@H]1OP(=O)([O-])[O-]>>CCCCCC/C=C\CCCCCCCC(=O)N[C@@H](CO)C(=O)CCCCCCCCCCCCCCC.CC(C)(COP(=O)([O-])OP(=O)([O-])OC[C@H]1O[C@@H](N2C=NC3=C2N=CN=C3N)[C@H](O)[C@@H]1OP(=O)([O-])[O-])[C@@H](O)C(=O)NCCC(=O)NCCS.[H+]
Status: approved, chemically balanced.
Specific form of: 3-oxosphinganine + a fatty acyl-CoA = N-acyl-3-oxosphinganine + CoA + H(+) (RHEA:70359)

Enzymes curated in Swiss-Prot (1 proteins, 1 organisms):
- Caulobacter vibrioides (strain NA1000 / CB15N) (Caulobacter crescentus): bcerS, Bacterial ceramide synthase (A0A0H3C8X0; physiological direction left-to-right; experimental; PMID:34969973)

Literature: PMID:34969973
